Organism: Homo sapiens

Regulation collected from pathway and interaction resources:
1. BIRC6+RPS27A complex activates [this gene product] [SIGNOR; PMID 34199813]
2. BIRC6+UBA52 complex activates [this gene product] [SIGNOR; PMID 34199813]
3. BIRC6+UBB complex activates [this gene product] [SIGNOR; PMID 34199813]
4. BIRC6+UBC complex activates [this gene product] [SIGNOR; PMID 34199813]
5. CDK1 (Cyclin-dependent kinase 1) acts on [this gene product] [PhosphoSite; PMID 25100564]
6. CHEK2 (Serine/threonine-protein kinase Chk2) activates [this gene product] [SIGNOR; PMID 37943659]
7. RPS27A+UBE2A complex activates [this gene product] [SIGNOR; PMID 34199813]
8. RPS27A+UBE2B complex activates [this gene product] [SIGNOR; PMID 34199813]
9. RPS27A+UBE2C complex activates [this gene product] [SIGNOR; PMID 34199813]
10. RPS27A+UBE2D1 complex activates [this gene product] [SIGNOR; PMID 34199813]
11. RPS27A+UBE2D2 complex activates [this gene product] [SIGNOR; PMID 34199813]
12. RPS27A+UBE2D3 complex activates [this gene product] [SIGNOR; PMID 34199813]
13. RPS27A+UBE2D4 complex activates [this gene product] [SIGNOR; PMID 34199813]
14. RPS27A+UBE2E1 complex activates [this gene product] [SIGNOR; PMID 34199813]
15. RPS27A+UBE2E2 complex activates [this gene product] [SIGNOR; PMID 34199813]
16. RPS27A+UBE2E3 complex activates [this gene product] [SIGNOR; PMID 34199813]
17. RPS27A+UBE2G1 complex activates [this gene product] [SIGNOR; PMID 34199813]
18. RPS27A+UBE2G2 complex activates [this gene product] [SIGNOR; PMID 34199813]
19. RPS27A+UBE2H complex activates [this gene product] [SIGNOR; PMID 34199813]
20. RPS27A+UBE2I complex activates [this gene product] [SIGNOR; PMID 34199813]
21. RPS27A+UBE2J1 complex activates [this gene product] [SIGNOR; PMID 34199813]
22. RPS27A+UBE2J2 complex activates [this gene product] [SIGNOR; PMID 34199813]
23. RPS27A+UBE2K complex activates [this gene product] [SIGNOR; PMID 34199813]
24. RPS27A+UBE2L3 complex activates [this gene product] [SIGNOR; PMID 34199813]
25. RPS27A+UBE2L5 complex activates [this gene product] [SIGNOR; PMID 34199813]
26. RPS27A+UBE2L6 complex activates [this gene product] [SIGNOR; PMID 34199813]
27. RPS27A+UBE2M complex activates [this gene product] [SIGNOR; PMID 34199813]
28. RPS27A+UBE2N complex activates [this gene product] [SIGNOR; PMID 34199813]
29. RPS27A+UBE2NL complex activates [this gene product] [SIGNOR; PMID 34199813]
30. RPS27A+UBE2Q1 complex activates [this gene product] [SIGNOR; PMID 34199813]
31. RPS27A+UBE2Q2 complex activates [this gene product] [SIGNOR; PMID 34199813]
32. RPS27A+UBE2R2 complex activates [this gene product] [SIGNOR; PMID 34199813]
33. RPS27A+UBE2S complex activates [this gene product] [SIGNOR; PMID 34199813]
34. RPS27A+UBE2T complex activates [this gene product] [SIGNOR; PMID 34199813]
35. RPS27A+UBE2U complex activates [this gene product] [SIGNOR; PMID 34199813]
36. RPS27A+UBE2V1 complex activates [this gene product] [SIGNOR; PMID 34199813]
37. RPS27A+UBE2V2 complex activates [this gene product] [SIGNOR; PMID 34199813]
38. RPS27A+UBE2W complex activates [this gene product] [SIGNOR; PMID 34199813]
39. RPS27A+UBE2Z complex activates [this gene product] [SIGNOR; PMID 34199813]
40. UBA52+UBE2A complex activates [this gene product] [SIGNOR; PMID 34199813]
41. UBA52+UBE2B complex activates [this gene product] [SIGNOR; PMID 34199813]
42. UBA52+UBE2C complex activates [this gene product] [SIGNOR; PMID 34199813]
43. UBA52+UBE2D1 complex activates [this gene product] [SIGNOR; PMID 34199813]
44. UBA52+UBE2D2 complex activates [this gene product] [SIGNOR; PMID 34199813]
45. UBA52+UBE2D3 complex activates [this gene product] [SIGNOR; PMID 34199813]
46. UBA52+UBE2D4 complex activates [this gene product] [SIGNOR; PMID 34199813]
47. UBA52+UBE2E1 complex activates [this gene product] [SIGNOR; PMID 34199813]
48. UBA52+UBE2E2 complex activates [this gene product] [SIGNOR; PMID 34199813]
49. UBA52+UBE2E3 complex activates [this gene product] [SIGNOR; PMID 34199813]
50. UBA52+UBE2G1 complex activates [this gene product] [SIGNOR; PMID 34199813]
51. UBA52+UBE2G2 complex activates [this gene product] [SIGNOR; PMID 34199813]
52. UBA52+UBE2H complex activates [this gene product] [SIGNOR; PMID 34199813]
53. UBA52+UBE2I complex activates [this gene product] [SIGNOR; PMID 34199813]
54. UBA52+UBE2J1 complex activates [this gene product] [SIGNOR; PMID 34199813]
55. UBA52+UBE2J2 complex activates [this gene product] [SIGNOR; PMID 34199813]
56. UBA52+UBE2K complex activates [this gene product] [SIGNOR; PMID 34199813]
57. UBA52+UBE2L3 complex activates [this gene product] [SIGNOR; PMID 34199813]
58. UBA52+UBE2L5 complex activates [this gene product] [SIGNOR; PMID 34199813]
59. UBA52+UBE2L6 complex activates [this gene product] [SIGNOR; PMID 34199813]
60. UBA52+UBE2M complex activates [this gene product] [SIGNOR; PMID 34199813]
61. UBA52+UBE2N complex activates [this gene product] [SIGNOR; PMID 34199813]
62. UBA52+UBE2NL complex activates [this gene product] [SIGNOR; PMID 34199813]
63. UBA52+UBE2Q1 complex activates [this gene product] [SIGNOR; PMID 34199813]
64. UBA52+UBE2Q2 complex activates [this gene product] [SIGNOR; PMID 34199813]
65. UBA52+UBE2R2 complex activates [this gene product] [SIGNOR; PMID 34199813]
66. UBA52+UBE2S complex activates [this gene product] [SIGNOR; PMID 34199813]
67. UBA52+UBE2T complex activates [this gene product] [SIGNOR; PMID 34199813]
68. UBA52+UBE2U complex activates [this gene product] [SIGNOR; PMID 34199813]
69. UBA52+UBE2V1 complex activates [this gene product] [SIGNOR; PMID 34199813]
70. UBA52+UBE2V2 complex activates [this gene product] [SIGNOR; PMID 34199813]
71. UBA52+UBE2W complex activates [this gene product] [SIGNOR; PMID 34199813]
72. UBA52+UBE2Z complex activates [this gene product] [SIGNOR; PMID 34199813]
73. UBB+UBE2A complex activates [this gene product] [SIGNOR; PMID 34199813]
74. UBB+UBE2B complex activates [this gene product] [SIGNOR; PMID 34199813]
75. UBB+UBE2C complex activates [this gene product] [SIGNOR; PMID 34199813]
76. UBB+UBE2D1 complex activates [this gene product] [SIGNOR; PMID 34199813]
77. UBB+UBE2D2 complex activates [this gene product] [SIGNOR; PMID 34199813]
78. UBB+UBE2D3 complex activates [this gene product] [SIGNOR; PMID 34199813]
79. UBB+UBE2D4 complex activates [this gene product] [SIGNOR; PMID 34199813]
80. UBB+UBE2E1 complex activates [this gene product] [SIGNOR; PMID 34199813]
81. UBB+UBE2E2 complex activates [this gene product] [SIGNOR; PMID 34199813]
82. UBB+UBE2E3 complex activates [this gene product] [SIGNOR; PMID 34199813]
83. UBB+UBE2G1 complex activates [this gene product] [SIGNOR; PMID 34199813]
84. UBB+UBE2G2 complex activates [this gene product] [SIGNOR; PMID 34199813]
85. UBB+UBE2H complex activates [this gene product] [SIGNOR; PMID 34199813]
86. UBB+UBE2I complex activates [this gene product] [SIGNOR; PMID 34199813]
87. UBB+UBE2J1 complex activates [this gene product] [SIGNOR; PMID 34199813]
88. UBB+UBE2J2 complex activates [this gene product] [SIGNOR; PMID 34199813]
89. UBB+UBE2K complex activates [this gene product] [SIGNOR; PMID 34199813]
90. UBB+UBE2L3 complex activates [this gene product] [SIGNOR; PMID 34199813]
91. UBB+UBE2L5 complex activates [this gene product] [SIGNOR; PMID 34199813]
92. UBB+UBE2L6 complex activates [this gene product] [SIGNOR; PMID 34199813]
93. UBB+UBE2M complex activates [this gene product] [SIGNOR; PMID 34199813]
94. UBB+UBE2N complex activates [this gene product] [SIGNOR; PMID 34199813]
95. UBB+UBE2NL complex activates [this gene product] [SIGNOR; PMID 34199813]
96. UBB+UBE2Q1 complex activates [this gene product] [SIGNOR; PMID 34199813]
97. UBB+UBE2Q2 complex activates [this gene product] [SIGNOR; PMID 34199813]
98. UBB+UBE2R2 complex activates [this gene product] [SIGNOR; PMID 34199813]
99. UBB+UBE2S complex activates [this gene product] [SIGNOR; PMID 34199813]
100. UBB+UBE2T complex activates [this gene product] [SIGNOR; PMID 34199813]
101. UBB+UBE2U complex activates [this gene product] [SIGNOR; PMID 34199813]
102. UBB+UBE2V1 complex activates [this gene product] [SIGNOR; PMID 34199813]
103. UBB+UBE2V2 complex activates [this gene product] [SIGNOR; PMID 34199813]
104. UBB+UBE2W complex activates [this gene product] [SIGNOR; PMID 34199813]
105. UBB+UBE2Z complex activates [this gene product] [SIGNOR; PMID 34199813]
106. UBC+UBE2A complex activates [this gene product] [SIGNOR; PMID 34199813]
107. UBC+UBE2B complex activates [this gene product] [SIGNOR; PMID 34199813]
108. UBC+UBE2C complex activates [this gene product] [SIGNOR; PMID 34199813]
109. UBC+UBE2D1 complex activates [this gene product] [SIGNOR; PMID 34199813]
110. UBC+UBE2D2 complex activates [this gene product] [SIGNOR; PMID 34199813]
111. UBC+UBE2D3 complex activates [this gene product] [SIGNOR; PMID 34199813]
112. UBC+UBE2D4 complex activates [this gene product] [SIGNOR; PMID 34199813]
113. UBC+UBE2E1 complex activates [this gene product] [SIGNOR; PMID 34199813]
114. UBC+UBE2E2 complex activates [this gene product] [SIGNOR; PMID 34199813]
115. UBC+UBE2E3 complex activates [this gene product] [SIGNOR; PMID 34199813]
116. UBC+UBE2G1 complex activates [this gene product] [SIGNOR; PMID 34199813]
117. UBC+UBE2G2 complex activates [this gene product] [SIGNOR; PMID 34199813]
118. UBC+UBE2H complex activates [this gene product] [SIGNOR; PMID 34199813]
119. UBC+UBE2I complex activates [this gene product] [SIGNOR; PMID 34199813]
120. UBC+UBE2J1 complex activates [this gene product] [SIGNOR; PMID 34199813]
121. UBC+UBE2J2 complex activates [this gene product] [SIGNOR; PMID 34199813]
122. UBC+UBE2K complex activates [this gene product] [SIGNOR; PMID 34199813]
123. UBC+UBE2L3 complex activates [this gene product] [SIGNOR; PMID 34199813]
124. UBC+UBE2L5 complex activates [this gene product] [SIGNOR; PMID 34199813]
125. UBC+UBE2L6 complex activates [this gene product] [SIGNOR; PMID 34199813]
126. UBC+UBE2M complex activates [this gene product] [SIGNOR; PMID 34199813]
127. UBC+UBE2N complex activates [this gene product] [SIGNOR; PMID 34199813]
128. UBC+UBE2NL complex activates [this gene product] [SIGNOR; PMID 34199813]
129. UBC+UBE2Q1 complex activates [this gene product] [SIGNOR; PMID 34199813]
130. UBC+UBE2Q2 complex activates [this gene product] [SIGNOR; PMID 34199813]
131. UBC+UBE2R2 complex activates [this gene product] [SIGNOR; PMID 34199813]
132. UBC+UBE2S complex activates [this gene product] [SIGNOR; PMID 34199813]
133. UBC+UBE2T complex activates [this gene product] [SIGNOR; PMID 34199813]
134. UBC+UBE2U complex activates [this gene product] [SIGNOR; PMID 34199813]
135. UBC+UBE2V1 complex activates [this gene product] [SIGNOR; PMID 34199813]
136. UBC+UBE2V2 complex activates [this gene product] [SIGNOR; PMID 34199813]
137. UBC+UBE2W complex activates [this gene product] [SIGNOR; PMID 34199813]
138. UBC+UBE2Z complex activates [this gene product] [SIGNOR; PMID 34199813]
139. Signalling regulators without a cited paper, each activates [this gene product]: CDC42BPA, PPP1R12A, ROCK1, ROCK2 [Wang]
140. hsa-miR-155-5p targets the mRNA of [this gene product] [miRTarBase; PMID 26497687]
141. hsa-miR-20;hsa-miR-20a targets the mRNA of [this gene product] [miRTarBase; PMID 32319789]
142. Phosphorylation at Ser55 by CHEK2 [SIGNOR; PMID 37943659]
143. Phosphorylation at Ser328 by CDK1 [PhosphoSite]
144. Phosphorylation at Ser335 by CDK1 [PhosphoSite]
145. Phosphorylation at Ser339 by CDK1 [PhosphoSite]
146. Binding partners, no direction known: ABI2 [HINT, HPRD, HuRI, IntAct; PMID 18632609, 25910212, 33961781, 25416956, 29892012, 31515488, 32296183]; AKTIP [HINT, Lit-BM-17; PMID 33961781, 23414517, 26186194]; ATXN1 [HPRD, IntAct, Lit-BM-17, SPIKE; PMID 16713569, 32814053]; CLIP4 [HuRI, IntAct; PMID 25416956, 32296183]; KCTD9 [HuRI, IntAct; PMID 25416956, 32296183]; PDE9A [HINT, HPRD, HuRI, IntAct, SPIKE; PMID 25910212, 26871637, 16189514, 19060904, 25416956, 31515488, 32296183, 16713569]; PTPN11 [HINT, IntAct; PMID 27229929, 25416956, 31515488]; RABAC1 [HINT, HuRI, IntAct; PMID 25910212, 25416956, 32296183]; SCGB1A1 [HuRI, IntAct; PMID 21516116, 25416956, 31515488, 32296183]; SDCBP [HuRI, IntAct; PMID 25416956, 31515488, 32296183]; SYT6 [HuRI, IntAct; PMID 25416956, 32296183]; TRIM27 [HINT, Lit-BM-17; PMID 11331580, 22493164]; [this gene product] [HINT, HPRD, HuRI, IntAct, Lit-BM-17, NetPath; PMID 11331580, 16816390, 17994549, 19349376, 21628460, 27154206, 30884854, 22493164, 25416956, 32296183, 23444366]; UBE2E1 [HINT, Lit-BM-17; PMID 16816390, 21143188, 31028095, 19349376]; UBE2N [HINT, IntAct, Lit-BM-17; PMID 17994549, 21143188, 31123703, 19549727, 19690564, 27173435]; UBE2V1 [HINT, HuRI, IntAct, Lit-BM-17, SPIKE; PMID 21143188, 19549727, 32296183]; UBQLN1 [HPRD, HuRI, IntAct, SPIKE; PMID 16189514, 25416956, 32296183, 16713569]; UBQLN4 [HPRD, Lit-BM-17, SPIKE; PMID 16713569]

Intercellular roles and location: intracellular
NetPath pathways: Tumor necrosis factor (TNF) alpha

Target: TRIM32
Identifier: Q13049
Protein name: E3 ubiquitin-protein ligase TRIM32